Pathway figure: KEGG pathway diagram for MAPK signalling pathway
Paper: Multi-target mechanism of Solanum xanthocarpum for treatment of psoriasis based on network pharmacology and molecular docking. Nilanchala Sahu, et al. Saudi Pharm J. 2023 Sep 16;31(11):101788. PMC10551897, F13
Automatic matches of the figure's words to Homo sapiens gene names (unchecked): GRB2, SRF, TH, TNF, TRADD, TRAF2, FAS, DAXX, MAX, CD14, TAB2, TRAF6, ECSIT
